Text mining of the figure suggests these Homo sapiens genes: MYD88, TLR4, RAB5A, IL1B

Caption: The role of remimazolam in inflammatory. LPS induces macrophage secretion of cytokines, such as TNF-α, IL-6, and IL-1β, which could directly lead to inflammatory response. As a result, remimazolam not only had effect on the activation of NF-κB, p38MAPK, ERK1/2, and PI3K signal pathway at 15 min after LPS treatment but also regulate Rab5a related TLR4 expression at cell surface in response to LPS at later time.
Paper: Remimazolam Protects Against LPS-Induced Endotoxicity Improving Survival of Endotoxemia Mice. Xiaolei Liu, et al. Front Pharmacol. 2021;12:739603. PMC8641375, F7
Pathway figure: Remimazolam Protects Against LPS-Induced Endotoxicity Improving Survival of Endotoxemia Mice
